MNXR187112: reaction in the MetaNetX namespace

Reaction: (9Z,12Z)-18-hydroxyoctadecadienoyl-CoA (MNXM146247) + Flavin (MNXM729101) + H2O (WATER) = Reduced flavin (MNXM728242) + O2 (MNXM735438) + (9Z,12Z)-octadecadienoyl-CoA (MNXM735506)
Not balanced or not checked.
Compounds:
- (9Z,12Z)-18-hydroxyoctadecadienoyl-CoA (MNXM146247; chebi:84904), C39H62N7O18P3S, charge -4, SMILES CC(C)(COP(=O)([O-])OP(=O)([O-])OC[C@H]1O[C@@H](N2C=NC3=C2N=CN=C3N)[C@H](O)[C@@H]1OP(=O)([O-])[O-])[C@@H](O)C(=O)NCCC(=O)NCCSC(=O)CCCCCCC/C=C\C/C=C\CCCCCO
- Flavin (MNXM729101; seedM:cpd11630), C12H9N4O2*, charge 0, SMILES [*]N1C2=CC(C)=C(C)C=C2N=C2C(=O)NC(=O)N=C21
- H2O (WATER; mnx:WATER), H2O, charge 0, SMILES [H]O[H]
- Reduced flavin (MNXM728242; seedM:cpd21035), C12H11N4O2*, charge 0, SMILES [*]N1C2=CC(C)=C(C)C=C2NC2C(=O)NC(=O)N=C21
- O2 (MNXM735438; chebi:15379), O2, charge 0, SMILES O=O
- (9Z,12Z)-octadecadienoyl-CoA (MNXM735506; chebi:57383), C39H62N7O17P3S, charge -4, SMILES CCCCC/C=C\C/C=C\CCCCCCCC(=O)SCCNC(=O)CCNC(=O)[C@H](O)C(C)(C)COP(=O)([O-])OP(=O)([O-])OC[C@H]1O[C@@H](N2C=NC3=C2N=CN=C3N)[C@H](O)[C@@H]1OP(=O)([O-])[O-]

The same reaction in each source database:
- ModelSEED rxn46849: O2 + Linoleoyl-CoA + Reduced flavin = H2O + H+ + Flavin + 18-hydroxylinoleoyl-CoA
